Ppp1r15b (MGI:MGI:2444211)
Organism: Mus musculus
Type: Gene Ontology causal activity model

Annotated activities:
- Ppp1r15b acts causally upstream of or within response to oxidative stress [direct assay: PMID 14638860]
- Ppp1r15b acts causally upstream of or within ER overload response [mutant phenotype: PMID 14638860]
- Ppp1r15b acts causally upstream of or within regulation of translational initiation [curator inference: PMID 14638860]
- Ppp1r15b acts causally upstream of or within response to endoplasmic reticulum stress [mutant phenotype: PMID 14638860]
- Ppp1r15b acts causally upstream of or within response to hydrogen peroxide [mutant phenotype: PMID 14638860]
- Ppp1r15b has protein phosphatase regulator activity [direct assay: PMID 14638860]
Other statements:
- Ppp1r15b (part of protein phosphatase type 1 complex) [direct assay: PMID 14638860]